Organism: Homo sapiens
Source: CORUM
Cell line: in vitro
Purification: two hybrid; gst pull down
Reference: PMID 9626662

Subunits (2):
- THRA (thyroid hormone receptor alpha): Thyroid hormone receptor alpha
- NRIP1 (nuclear receptor interacting protein 1): Nuclear receptor-interacting protein 1

Complex: NRIP1-THRA complex
Functions: nucleus; cellular response to thyroid hormone stimulus
Drugs: Using two-hybrid and GST-pulldown experiments, it was shown that (the non-FDA approved drug) TRIAC enhances formation of the NRIP1-THRA complex (PMID: 9626662).
